dTDP-5-dimethyl-L-lyxose
KEGG compound C12481
Also called: dTDP-4-O-demethyl-beta-L-noviose

[Properties]
* Formula: C17H28N2O15P2
* Exact mass: 562.0965
* Mol weight: 562.36

[Reactions]
* Coumermic acid + 2 dTDP-5-dimethyl-L-lyxose + 2 S-Adenosyl-L-methionine <=> Coumermycin D + 2 dTDP + 2 S-Adenosyl-L-homocysteine (R06767)
* Novobiocic acid + dTDP-5-dimethyl-L-lyxose <=> Demethyldecarbamoylnovobiocin + dTDP (R06770, EC 2.4.1.302)
* Chlorobiocic acid + dTDP-5-dimethyl-L-lyxose <=> Novclobiocin 105 + dTDP (R06773)
* dTDP-4-oxo-5-C-methyl-L-rhamnose + NADH + H+ <=> dTDP-5-dimethyl-L-lyxose + NAD+ (R10459, EC 1.1.1.-)

[Pathways]
* Novobiocin biosynthesis (map00401)
* Polyketide sugar unit biosynthesis (map00523)
* Metabolic pathways (map01100)
* Biosynthesis of secondary metabolites (map01110)
* Biosynthesis of nucleotide sugars (map01250)

[Modules]
* dTDP-beta-L-noviose biosynthesis (M00795)

[Classification]
* Nucleotide sugars [br08020.html] > Monosaccharides vs nucleotides

[Cross-references]
* PubChem: 582871
* ChEBI: 32333
* J-GLOBAL: J1.895.110J
